A pathway in Homo sapiens.

How the pathway is wired:
- PRPP leads to [Pentose phosphate pathway] (maplink;18;10; compound; 120)
- Dihydroorotate leads to N-Carbamoylaspartate (catalysed by CAD; rn:R01993)
- Dihydroorotate leads to Orotate (catalysed by DHODH; rn:R01867)
- Orotate + PRPP is converted to Orotidine 5'-phosphate + Diphosphate (catalysed by UMPS)
- Orotidine 5'-phosphate + Diphosphate is converted to Orotate + PRPP (catalysed by UMPS)
- Orotidine 5'-phosphate leads to UMP (catalysed by UMPS; rn:R00965)
- UMP leads to UDP (rn:R00158)
- UMP leads to UDP (catalysed by (CMPK1, CMPK2); rn:R00158)
- UMP leads to Uridine (catalysed by (NT5C, NT5M, NT5E); rn:R00963)
- UMP is converted to Uracil (catalysed by UPRT)
- UDP leads to UTP (catalysed by (NME, AK9); rn:R00157)
- UDP leads to UMP (catalysed by (ENTPD4, ENTPD8, ENTPD3, ENTPD1, ENTPD6, ENTPD5, CANT1); rn:R00155)
- UDP leads to UMP (catalysed by (CMPK1, CMPK2); rn:R00158)
- UDP is converted to RNA (catalysed by PNPT1)
- UTP is converted to UppppU (catalysed by NUDT2)
- UTP is converted to UDP (catalysed by (NME, AK9))
- UTP leads to UDP (catalysed by (ENTPD1, ENTPD3, ENTPD8))
- UTP leads to UMP (catalysed by (ENPP1, ENPP3); rn:R00159)
- UTP leads to RNA (catalysed by (ZNRD1 (POLR1H), POLR1A, POLR2A, POLR2G, POLR2K, POLR3D, POLR3H, POLR1B, POLR1C, POLR1D, POLR1E, POLR2B, POLR2C, POLR2D, POLR2E, POLR2H, POLR2J1, POLR2J2, POLR2J3, POLR2L, POLR3A, POLR3B, POLR3C, POLR3E, POLR3F, POLR3G, POLR3GL, POLR3K, POLR2I, TWISTNB (POLR1F)); rn:R00443)
- UTP leads to CTP (catalysed by (CTPS1, CTPS2))
- RNA is converted to UDP
- RNA leads to CDP (catalysed by PNPT1; rn:R00440)
- CDP is converted to RNA (catalysed by PNPT1)
- CDP leads to CTP (catalysed by (NME, AK9); rn:R00570)
- CDP leads to CMP (catalysed by (CMPK1, CMPK2); rn:R00514)
- CDP leads to CMP (catalysed by (ENTPD8, ENTPD3, ENTPD1))
- CDP leads to dCDP (catalysed by (RRM2, RRM1, RRM2B))
- CTP leads to RNA (catalysed by (ZNRD1 (POLR1H), POLR1A, POLR2A, POLR2G, POLR2K, POLR3D, POLR3H, POLR1B, POLR1C, POLR1D, POLR1E, POLR2B, POLR2C, POLR2D, POLR2E, POLR2H, POLR2J1, POLR2J2, POLR2J3, POLR2L, POLR3A, POLR3B, POLR3C, POLR3E, POLR3F, POLR3G, POLR3GL, POLR3K, POLR2I, TWISTNB (POLR1F)); rn:R00442)
- CTP is converted to CDP (catalysed by (ENTPD8, ENTPD3, ENTPD1))
- CTP is converted to CDP (catalysed by (NME, AK9))
- CTP is converted to CMP (catalysed by (ENPP1, ENPP3))
- CMP leads to Cytidine (catalysed by (NT5C, NT5M, NT5E); rn:R00511)
- CMP leads to CDP (catalysed by (CMPK1, CMPK2); rn:R00512)
- Cytidine leads to Uridine (catalysed by CDA; rn:R01878)
- Cytidine leads to CMP (catalysed by (UCK1, UCK2, UCKL1))
- Uridine leads to UMP (catalysed by (UCK1, UCK2, UCKL1))
- Uridine leads to Uracil (catalysed by (UPP2, UPP1); rn:R01080)
- Uridine leads to Uracil (rn:R01876)
- Uracil is converted to UMP (catalysed by UPRT)
- Uracil leads to Uridine (catalysed by (UPP2, UPP1))
- Uracil leads to 5,6-Dihydrouracil (catalysed by DPYD)
- Uracil leads to Deoxyuridine (catalysed by (UPP2, UPP1); rn:R02484)
- 5,6-Dihydrouracil leads to Uracil (catalysed by DPYD; rn:R00977)
- 5,6-Dihydrouracil leads to 3-Ureidopropionate (catalysed by DPYS; rn:R02269)
- 3-Ureidopropionate leads to beta-Alanine (catalysed by UPB1; rn:R00905)
- beta-Alanine leads to [beta-Alanine metabolism] (maplink;39;12; compound; 147)
- Deoxyuridine leads to Uracil (catalysed by PNP; rn:R02484)
- Deoxyuridine leads to Uracil (catalysed by (UPP2, UPP1); rn:R02484)
- Deoxyuridine leads to dUMP (catalysed by (TK2, TK1); rn:R02099)
- dUMP leads to dUDP (catalysed by DTYMK; rn:R02098)
- dUMP leads to Deoxyuridine (catalysed by (NT5C, NT5E, NT5M); rn:R01664)
- dUMP leads to dTMP (catalysed by TYMS; rn:R06613)
- dUDP is converted to dUTP (catalysed by (AK9, NME))
- dUTP leads to dUDP (catalysed by (AK9, NME); rn:R02330)
- dUTP leads to dUMP (catalysed by DUT; rn:R02100)
- dTMP leads to dTDP (catalysed by DTYMK; rn:R02094)
- dTMP leads to Thymidine (catalysed by (NT5C, NT5M, NT5E); rn:R01569)
- dTDP leads to dTTP (catalysed by (AK9, NME); rn:R02093)
- dTDP is converted to dTMP (catalysed by DTYMK)
- dTDP leads to dTMP (catalysed by (ENTPD3, ENTPD1); rn:R02095)
- dTTP leads to DNA (catalysed by (PRIM2, POLA1, POLD1, POLD3, POLE1, POLE3, PRIM1, POLA2, POLD2, POLD4, POLE2, POLE4); rn:R00378)
- dTTP is converted to dTDP
- dTTP leads to dTDP (catalysed by ENTPD1; rn:R02095)
- dTTP is converted to dTMP (catalysed by (ENPP1, ENPP3))
- Thymidine leads to dTMP (catalysed by (TK2, TK1); rn:R01567)
- Thymidine leads to Thymine + 2-deoxy-D-ribose-1P (catalysed by TYMP; rn:R02806)
- Thymine leads to (R)-dihydrothymine (catalysed by DPYD; rn:R02806)
- (R)-dihydrothymine leads to Thymine (catalysed by DPYD; rn:R02806)
- (R)-dihydrothymine is converted to (R)-3-ureidoisobutyrate (catalysed by DPYS)
- (R)-3-ureidoisobutyrate is converted to (R)-3-aminoisobutyrate (catalysed by UPB1)
- (R)-3-ureidoisobutyrate is converted to (R)-dihydrothymine (catalysed by DPYS)
- (R)-3-aminoisobutyrate leads to [Valine, leucine and isoleucine metabolism]
- dCDP leads to dCTP (catalysed by (NME, AK9); rn:R02326)
- dCDP is converted to dCMP (catalysed by DCTPP1)
- dCDP leads to dCMP (catalysed by (CMPK1, CMPK2); rn:R01667)
- dCTP is converted to dCDP (catalysed by (NME, AK9))
- dCTP leads to dCMP (catalysed by DCTPP1; rn:R01668)
- dCTP leads to DNA (catalysed by (PRIM2, POLA1, POLD1, POLD3, POLE1, POLE3, PRIM1, POLA2, POLD2, POLD4, POLE2, POLE4); rn:R00377)
- dCMP leads to dCDP (catalysed by (CMPK1, CMPK2); rn:R01665)
- dCMP leads to Deoxycytidine (catalysed by NT5C; rn:R01664)
- dCMP leads to dUMP (catalysed by DCTD; rn:R01663)
- Deoxycytidine leads to dCMP (catalysed by DCK; rn:R01666)
- Deoxycytidine leads to Deoxyuridine (rn:R02485)
- Deoxycytidine leads to Deoxyuridine (catalysed by CDA; rn:R02485)
- [Arginine and proline metabolism] leads to Carbamoylphosphate (maplink;14;98; compound; 118)
- Carbamoylphosphate leads to N-Carbamoylaspartate (catalysed by CAD; rn:R01397)
- UDP leads to dUDP (catalysed by (RRM2, RRM1, RRM2B))
- L-Glutamine leads to Carbamoylphosphate (catalysed by CAD; rn:R00575)
- L-Glutamine leads to [Alanine, aspartate and glutamate metabolism] (maplink;8;11; compound; 7)
- [Alanine, aspartate and glutamate metabolism] leads to L-Glutamine (maplink;8;11; compound; 7)

Also drawn, without a connecting line: (NME1-NME2, NME1); NME2; NME4; NME3; NME6; NME7; NME1

Members (93): AK9, NUDT2, PNPT1, CDA, DPYS, TYMS, TK2, CAD, CTPS1, DPYD, ENTPD8, DHODH, CMPK1, ENTPD4, TYMP, ENPP1, DTYMK, DUT, RRM2, DCTPP1, UMPS, DCTD, UPB1, RRM1, UPRT, UCK1, UCK2, NT5C, TK1, CMPK2, DCK, ENPP3, RRM2B, ENTPD3, ENTPD1, NME1-NME2, NME1, NME2, NME3, NME4, NME6, NME7, PNP, UPP1, CTPS2, UCKL1, NT5M, NT5E, POLR1H, POLR1A, PRIM2, POLA1, POLR2A, POLR2G, POLR2K, POLR3D, POLR3H, POLR1B, POLR1C, POLR1D, POLR1E, POLR2B, POLR2C, POLR2D, POLR2E, POLR2H, POLR2J, POLR2J2, POLR2J3, POLR2L, POLR3A, POLR3B, POLR3C, POLR3E, POLR3F, POLR3G, POLR3GL, POLR3K, POLR2I, POLR1F, POLD1, POLD3, POLE, POLE3, PRIM1, POLA2, POLD2, POLD4, POLE2, POLE4, ENTPD6, ENTPD5, CANT1

Compounds: UppppU (KEGG Compound C06198), UDP (KEGG Compound C00015), 2-deoxy-D-ribose-1P (PubChem-compound 439287), DNA (KEGG Compound C00039), dTTP (KEGG Compound C00459), dCMP (KEGG Compound C00239), CMP (HMDB0000095), N-Carbamoylaspartate (HMDB0000828), dUTP (KEGG Compound C00460), Cytidine (HMDB0000089), PRPP (KEGG Compound C00119), Dihydroorotate (HMDB0003349), beta-Alanine (HMDB0000056), CTP (KEGG Compound C00063), RNA (KEGG Compound C00046), Orotate (KEGG Compound C00295), CDP (KEGG Compound C00112), 3-Ureidopropionate (KEGG Compound C02642), Uridine (HMDB0000296), 5,6-Dihydrouracil (KEGG Compound C00429), Uracil (HMDB0000300), dTDP (KEGG Compound C00363), Thymidine (HMDB0000273), dUDP (KEGG Compound C01346), Deoxyuridine (HMDB0000012), dUMP (KEGG Compound C00365), dCTP (KEGG Compound C00458), dCDP (KEGG Compound C00705), Carbamoylphosphate (HMDB0001096), Orotidine 5'-phosphate (KEGG Compound C01103), UMP (HMDB0000288), UTP (KEGG Compound C00075), Deoxycytidine (KEGG Compound C00881), L-Glutamine (HMDB0000641), dTMP (KEGG Compound C00364), Thymine (HMDB0000262), Diphosphate (CHEBI:45212), (R)-dihydrothymine (KEGG Compound C21028), (R)-3-ureidoisobutyrate (KEGG Compound C21029), (R)-3-aminoisobutyrate (KEGG Compound C01205)

Pathway name: Pyrimidine metabolism
Homo sapiens pathway, WikiPathways WP4022
Classified as: pyrimidine metabolic pathway

Pyrimidines are nucleic acids and the products of pyrimidine degradation are water-soluble. The pyrimidine ring is synthesized before it is conjugated to PRPP. The first reaction is the conjugation of carbamoyl phosphate and aspartate to make N-carbamoylaspartate. The carbamoyl phosphate synthetase used in pyrimidine biosynthesis is located in the cytoplasm. The enzyme that carries out the reaction is aspartate transcarbamoylase, an enzyme that is closely regulated. The second reaction is ring closure to form dihydroorotic acid by the enzyme dihydroorotase. This circular product contains a 6-membered ring with nitrogen and carbons located in the same positions as in the mature pyrimidine ring. The third reaction is the oxidation of the ring to form a carbon- carbon bond. The reducing equivalents are transferred to a flavin cofactor of the enzyme dihydroorotate dehydrogenase. The product is orotic acid. Fourth, the orotate ring is transferred to phosphoribosyl pyrophosphate (PRPP) to form a 5-ribose-phosphate, orotidylic acid. Finally orotidylate is decarboxylated to yield UMP, which of course contains one of the bases of RNA. Cellular kinases convert UMP to UTP. Transfer of an amido nitrogen from glutamine by CTP synthetase converts UTP to CTP; this reaction uses an ATP high-energy phosphate. Pyrimidine synthesis is controlled at the first committed step. ATP stimulates the aspartate transcarbamoylase reaction, while CTP inhibits it. CTP is a feedback inhibitor of the pathway, and ATP is a feed-forward activator. This regulation ensures that a balanced supply of purines and pyrimidines exists for RNA and synthesis.
Eukaryotic organisms contain a multifunctional enzyme with carbamoylphosphate synthetase, aspartate transcarbamoylase, and dihydroorotase activities. Two mechanisms control this enzyme. First, control at the level of enzyme synthesis exists; the transcription of the gene for the enzyme is reduced if an excess of pyrimidines is present. Secondly, control exists at the level of feedback inhibition by pyrimidine nucleotides. This enzyme is also an example of the phenomenon of metabolic channeling: aspartate, ammonia, and carbon dioxide enter the enzyme and come out as orotic acid

Description text is based on Cliff's Notes.

Pathway is based on KEGG.

Proteins on this pathway have targeted assays available via the CPTAC Assay Portal.

Linked pathways: beta-Alanine metabolism; Alanine, aspartate and glutamate metabolism; Pentose phosphate pathway; Arginine and proline metabolism; Valine, leucine and isoleucine metabolism
Diagram labels: RNA Polymerase; DNA Polymerase
Notes on components:
- UppppU: P1,P4-Bis(5'-uridyl) tetraphosphate
- CDA: Original kegg element: gene;48;mtu:Rv3315c
- dTTP: Deoxythymidine 5'-triphosphate
- TYMS: Original kegg element: gene;6;mtu:Rv2754c
- CAD: Original kegg element: gene;14;mtu:Rv1380
- CTPS1: Original kegg element: gene;25;mtu:Rv0321
- PRPP: 5-Phospho-alpha-D-ribose 1-diphosphate
- DHODH: Original kegg element: gene;17;mtu:Rv2139
- CMPK1: Original kegg element: gene;4;mtu:Rv2883c
- ENTPD4: Original kegg element: gene;111;mtu:Rv1021
- PNPT1: Original kegg element: gene;41;mtu:Rv2783c
- ENPP1: Original kegg element: gene;26;mtu:Rv1699
- DTYMK: Original kegg element: gene;73;mtu:Rv3247c
- dTDP: Deoxythymidine 5'-diphosphate
- DUT: Original kegg element: gene;70;mtu:Rv2697c
- RRM2: Original kegg element: gene;60;mtu:Rv0233 mtu:Rv0570 mtu:Rv1981c mtu:Rv3048c mtu:Rv3051c
- UPP2: Check literature for directionality of enzyme
- CAD: Original kegg element: gene;8;mtu:Rv1383 mtu:Rv1384
- UMPS: Original kegg element: gene;106;mtu:Rv1385
- DTYMK: Original kegg element: gene;85;mtu:Rv3247c
- CAD: Original kegg element: gene;15;mtu:Rv1381
- RRM1: Original kegg element: gene;60;mtu:Rv0233 mtu:Rv0570 mtu:Rv1981c mtu:Rv3048c mtu:Rv3051c
- dTMP: Deoxythymidine 5'-phosphate
- CMPK2: Original kegg element: gene;4;mtu:Rv2883c
- ENPP3: Original kegg element: gene;26;mtu:Rv1699
- RRM2B: Original kegg element: gene;60;mtu:Rv0233 mtu:Rv0570 mtu:Rv1981c mtu:Rv3048c mtu:Rv3051c
- NME: Check literature for directionality of enzyme
- UPP1: Check literature for directionality of enzyme
- CTPS2: Original kegg element: gene;25;mtu:Rv0321
- UMPS: Check literature for directionality of enzyme
- AK9: Check literature for directionality of enzyme
- ENTPD6: Original kegg element: gene;111;mtu:Rv1021
- ENTPD5: Original kegg element: gene;111;mtu:Rv1021
- CANT1: Original kegg element: gene;111;mtu:Rv1021
References:
- https://www.genome.jp/dbget-bin/www_bget?pathway+map00240. KEGG Pathway map00240
- Weissman SM (1966) Human pyrimidine metabolism. JAMA. PMID 5323048